leukotriene C4(2-) (Homo sapiens): relations recorded in Recon X
The pairs below are inferred automatically from reactions and complexes. Any citations are for those, not for the pair itself.

leukotriene C4(2-) is produced from L-glutamate(1-) [PMID 1968061, 6120203, 18357468, 18357469]; glutathionate(1-) [PMID 11160764]; glycine [PMID 12729612]; leukotriene A4(1-) [PMID 11160764]; leukotriene D4 [PMID 1968061, 6120203, 18357468, 18357469]; leukotriene F4 [PMID 12729612].
leukotriene C4(2-) is used to produce L-glutamate(1-) [PMID 1968061, 6120203, 18357468, 18357469]; glycine [PMID 12729612]; leukotriene D4 [PMID 1968061, 6120203, 18357468, 18357469]; leukotriene F4 [PMID 12729612].